SynGO synapse annotation of Wnt3a
GO-CAM causal activity model. Organism: Mus musculus.
Rationale: Fig.1: "Distribution of Wnt signaling proteins in the mouse hippocampus" - "Puncta of Wnt3a and Frizzled-4 signals showed extensive co-localizations with PSD-95 (Fig. 1, b-d and f-h), indicating their localization at the synaptic regions. As Frizzled-4 physically interacts with PSD-95 (39), this Wnt receptor is most likely localized on the post-synaptic membrane. Dishevelled-3 puncta overlapped with PSD-95 to a lesser extent (Fig. 1, j-l), whereas β-catenin displayed a more diffused pattern with signal clusters (Fig. 1, n-p), which is consistent with previous studies (40). These results suggest that Wnt signaling operates at hippocampal synapses.". Experimental description: - "Hippocampal slices (400 μm) were prepared from 3-4-week mice..." - Species of recombinant Wnt3a used in Fig.5 is not stated in the paper.

Annotated activities:
1. activity of Wnt3a [PMID 16501258]
   occurs in: synapse (part of glutamatergic synapse (part of hippocampal formation)) [PMID 16501258]

Gene products: Wnt3a